A KEGG ortholog group

Pathways:
Necroptosis (map04217)
NOD-like receptor signaling pathway (map04621)
Cytosolic DNA-sensing pathway (map04623)
TNF signaling pathway (map04668)
Salmonella infection (map05132)

Functional classification:
KEGG Orthology (KO) > Brite Hierarchies > Protein families: metabolism > Protein kinases
Enzymes > 2. Transferases > 2.7  Transferring phosphorus-containing groups > 2.7.11  Protein-serine/threonine kinases > 2.7.11.1  non-specific serine/threonine protein kinase
Protein kinases > Serine/threonine kinases: TKL group > RIPK family [OT]

Name of this ortholog: receptor-interacting serine/threonine-protein kinase 3
KEGG ortholog K08847
Symbol: RIPK3
EC: 2.7.11.1

Genes in model organisms:
Homo sapiens (human): RIPK3
Mus musculus (house mouse): Ripk3
Rattus norvegicus (rat): Ripk3
Danio rerio (zebrafish): ripk3

References:
Cho YS et al. Phosphorylation-driven assembly of the RIP1-RIP3 complex regulates programmed necrosis and virus-induced inflammation. Cell 137:1112-23 (2009) doi:10.1016/j.cell.2009.05.037
Yu PW et al. Identification of RIP3, a RIP-like kinase that activates apoptosis and NFkappaB. Curr Biol 9:539-42 (1999) doi:10.1016/S0960-9822(99)80239-5
